# probable amino acid permease (PA2079)

Organism: Pseudomonas aeruginosa PAO1
Location: Cytoplasmic Membrane
General function: transmembrane transport, amino acid transmembrane transport, transport, amino acid transport
Specific function: amino acid transmembrane transporter activity